CYP2S1 (Homo sapiens): relations recorded in Comparative Toxicogenomics Database
Gene-to-gene relations here were derived automatically, often by joining two papers through a shared chemical. They need not mean that one gene acts on the other.

CYP2S1 catalyses a step that follows the step catalysed by CYP1A1 [PMID 19713358, 19879933]; CYP1B1 [PMID 19713358, 19879933]; CYP3A4 [PMID 2509067, 19713358]; TP53 [PMID 19713358, 29471073].
CYP2S1 changes the state of AHR [PMID 15655410, 22734839]; CYP1A1 [PMID 15655410, 22734839].
CYP2S1 controls consumption of 2-naphthylamine [PMID 23682735]; 7,12-dimethyltetraphene [PMID 19713358]; Benzo[a]pyrene-7,8-diol [PMID 19713358]; aflatoxin B1 [PMID 19713358]; all-trans-retinoic acid [PMID 9716180, 10823918, 11181079, 12711469, 16054184, 19713358]; benzo[a]pyrene [PMID 19713358]; biphenyl-4-amine [PMID 23682735]; hydroxylamine [PMID 22734839]; naphthalene [PMID 16054184].
CYP2S1 has its expression controlled by FGF2 [PMID 37664457]; NOG [PMID 27188386]; NR1I2 [PMID 21127053]; NR3C1 [PMID 22155357]; TGFB1 [PMID 30165855].
CYP2S1 is affected by 17beta-estradiol [PMID 21632981, 30165855]; 2,3,7,8-tetrachlorodibenzodioxine [PMID 17277313, 17942748, 19883719, 19933214, 21995607, 22344700 and 2 more]; Dioxins [PMID 15608128, 16054184]; Lactic Acid [PMID 30851411]; aflatoxin B1 [PMID 22100608]; all-trans-retinoic acid [PMID 12711469, 16985168]; aristolochic acid A [PMID 33212167]; azathioprine [PMID 22623647]; beclomethasone [PMID 22155357]; benzo[a]pyrene [PMID 21632981, 21995607, 22316170, 32234424]; benzo[a]pyrene diol epoxide I [PMID 20382639]; bis(2-chloroethyl) sulfide [PMID 25102026]; bisphenol A [PMID 25181051, 31715268, 36466761, 37567409]; butanal [PMID 26079696]; calcitriol [PMID 16002434, 21592394, 27107558]; cisplatin [PMID 27392435]; cortisol [PMID 22155357]; cyclosporin A [PMID 25562108]; dexamethasone [PMID 22155357]; diazinon [PMID 22964155]; dioxygen [PMID 23682735]; disodium selenite [PMID 18175754]; dorsomorphin [PMID 27188386]; entinostat [PMID 26272509, 27188386]; flunisolide [PMID 22155357].
CYP2S1 is affected by ivermectin [PMID 32959892]; obeticholic acid [PMID 27939613]; perfluorooctanoic acid [PMID 26879310]; prednisolone [PMID 22155357]; quercetin [PMID 21632981]; rifampicin [PMID 21127053]; silicon dioxide [PMID 25895662]; sodium arsenite [PMID 29301061]; testosterone [PMID 21592394]; triamcinolone acetonide [PMID 22155357]; trichostatin A [PMID 22155357]; tris(2-butoxyethyl) phosphate [PMID 29024780]; valproic acid [PMID 21427059, 23527032].